# Triclofos
KEGG compound C07165

[Properties]
  Formula: C2H4Cl3O4P
  Exact mass: 227.8913
  Mol weight: 229.38

[Comment]
  Same as: D08634

[Cross-references]
  CAS: 306-52-5
  PubChem: 9374
  ChEBI: 9695
  NIKKAJI: J5.500J
